# Nemolizumab (USAN/INN)
KEGG drug D11080
Also called: Nemolizumab (genetical recombination) (JAN); Nemolizumab-ilto; Nemluvio (TN); Mitchga (TN)

Properties:
- Formula: C6384H9814N1678O2034S48
- Exact mass: 144064.2688
- Mol weight: 144153.46
- Type: Peptide Monoclonal antibody
- Sequence: (Heavy chain) QVQLVQSGAE VKKPGASVKV SCKASGYTFT GYIMNWVRQA PGQGLEWMGL INPYNGGTDY NPQFQDRVTI TADKSTSTAY MELSSLRSED TAVYYCARDG YDDGPYTLET WGQGTLVTVS SASTKGPSVF PLAPSSKSTS GGTAALGCLV KDYFPEPVTV SWNSGALTSG VHTFPAVLQS SGLYSLSSVV TVPSSNFGTQ TYTCNVDHKP SNTKVDKTVE RKSCVECPPC PAPPVAGPSV FLFPPKPKDT LMISRTPEVT CVVVDVSQED PEVQFNWYVD GVEVHNAKTK PREEQFNSTF RVVSVLTVVH QDWLNGKEYK CKVSNKGLPA PIEKTISKTK GQPREPQVYT LPPSQEEMTK NQVSLTCLVK GFYPSDIAVE WESNGQPENN YKTTPPMLDS DGSFFLYSKL TVDKSRWQEG NVFSCSVMHE ALHNHYTQKS LSLSP (Light chain) DIQMTQSPSS LSASVGDRVT ITCQASEDIY SFVAWYQQKP GKAPKLLIYN AQTEAQGVPS RFSGSGSGTD FTLTISSLQP EDFATYYCQH HYDSPLTFGG GTKVEIKRTV AAPSVFIFPP SDEQLKSGTA SVVCLLNNFY PREAKVQWKV DNALQSGNSQ ESVTEQDSKD STYSLSSTLT LSKADYEKHK VYACEVTHQG LSSPVTKSFN RGEC (Disulfide bridge: H22-H96, H148-H204, H224-L214, H227-h227, H230-h230, H261-H321, H367-H425, h22-h96, h148-h204, h224-l214, h261-h321, h367-h425, L23-L88, L134-L194, l23-l88, l134-l194)

Efficacy:
- Anti-inflammatory, Antipruritic, Anti-IL-31 receptor antibody

Targets:
- IL31RA

Pathways of the targets:
- Cytokine-cytokine receptor interaction (hsa04060)

Class:
- Immunological agent
- DG02019  Interleukin inhibitor
- Dermatological agent
- DG03243  Atopic dermatitis agent

Classification:
- Anatomical Therapeutic Chemical (ATC) classification > D DERMATOLOGICALS > D11 OTHER DERMATOLOGICAL PREPARATIONS > D11A OTHER DERMATOLOGICAL PREPARATIONS > D11AH Agents for dermatitis, excluding corticosteroids > D11AH12 Nemolizumab
- USP drug classification > Immunological Agents > Immunological Agents, Other > Interleukin Blockers > Nemolizumab
- Therapeutic category of drugs in Japan > 4  Agents affecting cellular function > 44  Allergic agents > 449  Miscellaneous > 4490  Miscellaneous
- Drug groups > Immunological agent > DG02019  Interleukin inhibitor
- Drug groups > Dermatological agent > DG03243  Atopic dermatitis agent
- Target-based classification of drugs > Signaling molecules and receptors > Cytokine receptors > Interleukin receptors > IL31RA
- New drug approvals in the USA [br08319.html] > New molecular entities and new therapeutic biological products
- New drug approvals in Europe [br08329.html] > European public assessment reports (EPAR) authorised medicine
- New drug approvals in Japan [br08318.html] > Drugs with new active ingredients
- New drug approvals in the USA, Europe and Japan [br08328.html] > Approval dates by FDA, EMA and PMDA

Comment:
- Treatment of atopic dermatitis (AD), treatment of prurigo nodularis (PN) and chronic kidney disease associated pruritus (CKD-aP)
- Therapeutic category: 4490
- ATC code: D11AH12
- Product: D11080<JP/US>

Cross-references:
- CAS: 1476039-58-3
- PubChem: 375581027
